Curated chemical-gene interactions, Comparative Toxicogenomics Database
Organism: Homo sapiens

Interactions in context:
- NAT2 protein results in increased acetylation of the compound (PMID 15627487)
- the compound analog inhibits the reaction [lipopolysaccharide, Escherichia coli O111 B4 results in increased secretion of TNF protein] (PMID 26549477)

Compound: phenylhydrazine (MeSH C030299)
